pectin degradation locus of Bacteroides xylanisolvens (PUL0190)

Experimentally studied polysaccharide utilization locus (dbCAN-PUL).
Substrate: pectin
Direction: degradation
Organism: Bacteroides xylanisolvens
Genome: FP929033.1, 1841730-1872020
Loci: BXY_15570-BXY_15720
Evidence: RNA-Seq, RT-PCR, qPCR
PMID: 26920945
CAZyme families: GH146,GH43_29,GH43_4,GH51_1,GH51_2
Paper: Unraveling the pectinolytic function of Bacteroides xylanisolvens using a RNA-seq approach and mutagenesis. 26920945, BMC Genomics. 2016 Feb 27;17:147. doi: 10.1186/s12864-016-2472-1.

BACKGROUND: Diet and particularly dietary fibres have an impact on the gut microbiome and play an important role in human health and disease. Pectin is a highly consumed dietary fibre found in fruits and vegetables and is also a widely used additive in the food industry. Yet there is no information on the effect of pectin on the human gut microbiome. Likewise, little is known on gut pectinolytic bacteria and their enzyme systems. This study was undertaken to investigate the mechanisms of pectin degradation by the prominent human gut symbiont Bacteroides xylanisolvens. RESULTS: Transcriptomic analyses of B. xylanisolvens XB1A grown on citrus and apple pectins at mid- and late-log phases highlighted six polysaccharide utilization loci (PUL) that were overexpressed on pectin relative to glucose. The PUL numbers used in this report are those given by Terrapon et al. (Bioinformatics 31(5):647-55, 2015) and found in the PUL database: http://www.cazy.org/PULDB/. Based on their CAZyme composition, we propose that PUL 49 and 50, the most overexpressed PULs on both pectins and at both growth phases, are involved in homogalacturonan (HG) and type I rhamnogalacturonan (RGI) degradation, respectively. PUL 13 and PUL 2 could be involved in the degradation of arabinose-containing side chains and of type II rhamnogalacturonan (RGII), respectively. Considering that HG is the most abundant moiety (>70%) within pectin, the importance of PUL 49 was further investigated by insertion mutagenesis into the susC-like gene. The insertion blocked transcription of the susC-like and the two downstream genes (susD-like/FnIII). The mutant showed strong growth reduction, thus confirming that PUL 49 plays a major role in pectin degradation. CONCLUSION: This study shows the existence of six PULs devoted to pectin degradation by B. xylanisolvens, one of them being particularly important in this function. Hence, this species deploys a very complex enzymatic machinery that probably reflects the structural complexity of pectin. Our findings also highlight the metabolic plasticity of B. xylanisolvens towards dietary fibres that contributes to its competitive fitness within the human gut ecosystem. Wider functional and ecological studies are needed to understand how dietary fibers and especially plant cell wall polysaccharides drive the composition and metabolism of the fibrolytic and non-fibrolytic community within the gut microbial ecosystem.

Genes in order:

BXY_15570, 1-1545 (-): CAZyme, GH51_1
BXY_15580, 1677-4079 (-): CAZyme, GH146
BXY_15590, 4221-5816 (-): Sugar (pentulose and hexulose) kinases
BXY_15600, 5923-7452 (-): L-arabinose isomerase
BXY_15610, 7494-8177 (-): L-ribulose 5-phosphate 4-epimerase
BXY_15620, 8183-8926 (-): signal transduction protein, NUDIX
BXY_15630, 9033-10601 (-): transporter, TC 2.A.21.3.19
BXY_15640, 11059-12198 (-): aldose 1-epimerase
BXY_15650, 12369-14297 (-): CAZyme, GH43_4
BXY_15660, 14343-16115 (-): hypothetical protein
BXY_15670, 16148-17899 (-): SusD family.
BXY_15680, 17939-21163 (-): transporter, TC 1.B.14.6.1
BXY_15700, 25769-27316 (+): CAZyme, GH43_4
BXY_15710, 27344-29326 (+): CAZyme, GH51_2
BXY_15720, 29323-30291 (+): CAZyme, GH43_29